Curated chemical-gene interactions, Comparative Toxicogenomics Database
Organism: organism not stated

The compound results in decreased activity of protein:
- CYP51A1 (PMID 17432820)

Compound: azalanstat (MeSH C082410)
